A lipid-related gene of Rattus norvegicus (LIPID MAPS Proteome Database).

EC Number: 1.3.8.8
Summary: catalyzes the alpha, beta-dehydrogenation of acyl-CoA esters in fatty acid metabolism [RGD, Feb 2006]
Catalytic Activity: Long-chain-acyl-CoA + electron-transfer flavoprotein = long-chain-2,3-dehydroacyl-CoA + reduced electron- transfer flavoprotein.
Cofactor: Name=FAD; Xref=ChEBI:CHEBI:57692;
Pathway: Lipid metabolism; mitochondrial fatty acid beta- oxidation.
Ptm: Acetylation at Lys-318 and Lys-322 in proximity of the cofactor-binding sites strongly reduces catalytic activity. These sites are deacetylated by SIRT3 (By similarity)
Similarity: Belongs to the acyl-CoA dehydrogenase family
Subcellular Location: Mitochondrion matrix.
Subunit: Homotetramer.
KEGG pathways: Fatty acid degradation; Fatty acid metabolism; Metabolic pathways; PPAR signaling pathway; beta-Oxidation
Reactome pathways: Beta oxidation of lauroyl-CoA to decanoyl-CoA-CoA; Beta oxidation of myristoyl-CoA to lauroyl-CoA; Fatty acid, triacylglycerol, and ketone body metabolism; Metabolism; Metabolism of lipids and lipoproteins; Mitochondrial Fatty Acid Beta-Oxidation; mitochondrial fatty acid beta-oxidation of saturated fatty acids
GO function: fatty-acyl-CoA binding (IDA); flavin adenine dinucleotide binding (IDA); long-chain-acyl-CoA dehydrogenase activity (IDA); palmitoyl-CoA oxidase activity (IEA)
GO process: carnitine catabolic process (IEA); carnitine metabolic process, CoA-linked (IEA); fatty acid beta-oxidation using acyl-CoA dehydrogenase (IDA); long-chain fatty acid catabolic process (IDA); negative regulation of fatty acid biosynthetic process (IEA); negative regulation of fatty acid oxidation (IEA); protein homotetramerization (IDA); regulation of cholesterol metabolic process (IEA); temperature homeostasis (IEA)
GO component: mitochondrial matrix (IDA); mitochondrial membrane (IDA); mitochondrion (IDA)
Domains: Acyl-CoA dehydrogenase, conserved site; Acyl-CoA dehydrogenase/oxidase C-terminal; Acyl-CoA dehydrogenase/oxidase, N-terminal; Acyl-CoA dehydrogenase/oxidase, N-terminal and middle domain; Acyl-CoA oxidase/dehydrogenase, central domain

Name of this entry: Acadl, acyl-CoA dehydrogenase, long chain (Rattus norvegicus).